IFT140: pathway-derived functional interactions
Reactome functional interaction network. Organism: Homo sapiens.

IFT140 is functionally linked, without direction, to [same complex, shared input] CLUAP1, DYNC2H1, DYNC2I1, DYNC2I2, DYNC2LI1, DYNLL1, DYNLL2, DYNLRB1, DYNLRB2, GPR161, IFT122, IFT172, IFT20, IFT22, IFT25, IFT27, IFT43, IFT46, IFT52, IFT56, IFT57, IFT70B, IFT74, IFT80, IFT81, IFT88, KIF3A, KIF3B, KIF3C, KIFAP3, TRAF3IP1, TTC21B, TULP3, WDR19, WDR35.
IFT140 is functionally linked, without direction, to [same reaction] GNAS.